SIN3A: innate immunity interactions
Curated in InnateDB. Organism: Homo sapiens.

- GRK5 physically associates with SIN3A (physical association). pull down, epithelial cell, breast adenocarcinoma cell line, PMID 22952844